MNXR169864: reaction in the MetaNetX namespace

Reaction: NADH + H(+) + 12-oxo-leukotriene B4 = 12-oxo-(5S)-hydroxy-(6Z,8E,14Z)-eicosatrienoate + NAD(+)
Mass and charge balanced.
Compounds:
- NADH (MNXM10; chebi:57945), C21H27N7O14P2, charge -2, SMILES NC(=O)C1=CN([C@@H]2O[C@H](COP(=O)([O-])OP(=O)([O-])OC[C@H]3O[C@@H](N4C=NC5=C4N=CN=C5N)[C@H](O)[C@@H]3O)[C@@H](O)[C@H]2O)C=CC1
- H(+) (MNXM1; mnx:PROTON), H, charge 1, SMILES [H+]
- 12-oxo-leukotriene B4 (MNXM6635; chebi:133309), C20H29O4, charge -1, SMILES CCCCC/C=C\CC(=O)/C=C/C=C/C=C\[C@@H](O)CCCC(=O)[O-]
- 12-oxo-(5S)-hydroxy-(6Z,8E,14Z)-eicosatrienoate (MNXM468351; chebi:133319), C20H31O4, charge -1, SMILES CCCCC/C=C\CC(=O)CC/C=C/C=C\[C@@H](O)CCCC(=O)[O-]
- NAD(+) (MNXM8; chebi:57540), C21H26N7O14P2, charge -1, SMILES NC(=O)C1=CC=C[N+]([C@@H]2O[C@H](COP(=O)([O-])OP(=O)([O-])OC[C@H]3O[C@@H](N4C=NC5=C4N=CN=C5N)[C@H](O)[C@@H]3O)[C@@H](O)[C@H]2O)=C1

The same reaction in each source database:
- Rhea 52428: 12-oxo-leukotriene B4 + NADH + H(+) = 12-oxo-(5S)-hydroxy-(6Z,8E,14Z)-eicosatrienoate + NAD(+)
